Monounsaturated fatty acyl-carnitines

SwissLipids class SLM:000508868.
Parent class: Fatty acyl-carnitines
Formula: C8H14NO4R
SMILES: C([C@@H](CC([O-])=O)OC(=O)*)[N+](C)(C)C
ChEBI: CHEBI:133446
Lipid structures in the class: 3